MNXR165328: reaction in the MetaNetX namespace

Reaction: solasodine (MNXM1108324) + H2O (WATER) = 26-amino-furostanol (MNXM481851)
Mass and charge balanced.
Compounds:
- solasodine (MNXM1108324; metacycM:CPD-13080), C27H44NO2, charge 1, SMILES C[C@@H]1CC[C@@]2([NH2+]C1)O[C@H]1C[C@H]3[C@@H]4CC=C5C[C@@H](O)CC[C@]5(C)[C@H]4CC[C@@]3(C)[C@H]1[C@@H]2C
- H2O (WATER; mnx:WATER), H2O, charge 0, SMILES [H]O[H]
- 26-amino-furostanol (MNXM481851; metacycM:CPD-18644), C27H46NO3, charge 1, SMILES CC(C[NH3+])CCC1(O)O[C@H]2CC3[C@@H]4CC=C5C[C@@H](O)CC[C@]5(C)[C@H]4CC[C@]3(C)C2[C@@H]1C

The same reaction in each source database:
- MetaCyc RXN18C3-7: 26-amino-furostanol => solasodine + H2O
